Escherichia coli K-12 MG1655: enzymatic reactions outside pathways, EC 1.10

Source: EcoCyc

Reactions:
- 2 syringaldazine + oxygen => 2 oxidized syringaldazine + 2 H2O (EC 1.10.3.2; RXN-16312)
   enzyme: polyphenol oxidase, encoded by yfiH (b2593); kcat syringaldazine 362 /s; evidence: experimental, PMID 16740638. Note: [PMID 16740638] report Km values for this and two similar enzymes; however, the values given within the text and in Table 2 differ.
- 2 superoxide [out] + an ubiquinone + 2 H+ [in] => 2 oxygen [out] + an ubiquinol (EC 1.10.3.17; RXN-20148; location: inner membrane (sensu Gram-negative Bacteria))
   enzyme: superoxide oxidase, encoded by cybB (b1418); cofactors: heme b; evidence: experimental, PMID 29915379. Note: Represents the electrogenic quenching of membrane-proximal superoxide, producing molecular oxygen and using ubiquinone as the electron acceptor.
- 2 2,6-dimethoxyphenol + oxygen => 3,3',5,5'-tetramethoxydiphenoquinone + 2 H2O (EC 1.10.3.2; RXN-17944)
   enzyme: 2,6-dimethoxyphenol:oxygen oxidoreductase, encoded by cueO (b0123); evidence: experimental, PMID 20088522
